# (2E)-3,7-Dimethylocta-2,6-diene-1-thiol
KEGG compound C22269
Also called: Thiogeraniol

## Properties
* Formula: C10H18S
* Exact mass: 170.1129
* Mol weight: 170.3149

## Reactions
* Selenophosphoric acid + Geranyl diphosphate + tRNA containing 5-[(methylamino)methyl]-2-thiouridylate + H2O <=> 5-Methylaminomethyl-2-selenouridine in tRNA + (2E)-3,7-Dimethylocta-2,6-diene-1-thiol + Diphosphate + Orthophosphate (R12580, EC 2.9.1.3)
* Selenophosphoric acid + 5-Methylaminomethyl-2-(S-geranyl)thiouridine in tRNA <=> 5-Methylaminomethyl-2-(Se-phospho)selenouridine in tRNA + (2E)-3,7-Dimethylocta-2,6-diene-1-thiol (R12582, EC 2.9.1.3)

## Cross-references
* CAS: 39067-80-6
* PubChem: 405226444
